Type: protein
Organism: Homo sapiens

Targets:
1. [this protein] stabilizes HBA1 (indirect). PMID 2920215
2. [this protein] stabilizes HBB (indirect). PMID 2920215
3. [this protein] up-regulates the activity of SMAD2 by phosphorylation. PMID 14517293, PMID 11389842
4. [this protein] up-regulates the activity of SMAD3 by phosphorylation. PMID 14517293
5. [this protein] up-regulates the activity of TDP2 by phosphorylation at Thr88, Thr92. PMID 18039968

Regulator: ACVR1B
Identifier: P36896
Protein name: Activin receptor type-1B